BLH4 regulon
Arabidopsis thaliana, ATRM (Arabidopsis Transcriptional Regulatory Map)

Regulator gene: AT2G23760, BEL1-like homeodomain 4

Repressed targets (1):
- KNAT1 (AT4G08150), homeobox knotted-like protein: PMID 18398054, 17873098
